Airway Secretory microRNAome Changes during Rhinovirus Infection in Early Childhood
Airway Secretory microRNAome Changes during Rhinovirus Infection in Early Childhood. Maria J. Gutierrez, et al. PLoS One. 2016;11(9):e0162244. PMC5028059, F4

IPA analysis of hsa-miR-630, hsa-miR-302d-3p, hsa- miR-320e, hsa-miR-612 identified cellular assembly, organization, development and repair as top functions (A) and overrepresented gene networks for AKT (B) TGF beta, MMP and MAPK signaling (C).
